Pathway: S-adenosyl-L-methionine biosynthesis
Organism: Levilactobacillus brevis (strain ATCC 367 / BCRC 12310 / CIP 105137 / JCM 1170 / LMG 11437 / NCIMB 947 / NCTC 947) (Lactobacillus brevis)

Class: Amino-acid biosynthesis

Sub-pathway: S-adenosyl-L-methionine from L-methionine
Step 1 of 1: S-adenosylmethionine synthase, gene metK (LVIS_1523), UniProt Q03QA4, EC 2.5.1.6
  L-methionine + ATP + H2O = S-adenosyl-L-methionine + phosphate + diphosphate [RHEA:21080]
  Cofactors: Mg(2+), K(+)
  Location: Cytoplasm
  Function: Catalyzes the formation of S-adenosylmethionine (AdoMet) from methionine and ATP. The overall synthetic reaction is composed of two sequential steps, AdoMet formation and the subsequent tripolyphosphate hydrolysis which occurs prior to release of AdoMet from the enzyme.
  Evidence for the pathway: by sequence model
